probable chemotaxis transducer (PA5072)

Organism: Pseudomonas aeruginosa PAO1
Location: Outer Membrane
General function: signal transduction, chemotaxis
Specific function: signal transducer activity